CRK39
Organism: Arabidopsis thaliana
Protein name: Putative cysteine-rich receptor-like protein kinase 39

Ligands in cell-cell communication lists:
- PAP3 (Purple acid phosphatase 3): listed by PlantPhoneDB; from IntAct; from BIOGRID